Geranylgeranyl diphosphate biosynthesis in Pantoea ananas (Erwinia uredovora)

Class: Isoprenoid biosynthesis

Sub-pathway: geranylgeranyl diphosphate from farnesyl diphosphate and isopentenyl diphosphate
Step 1 of 1: Geranylgeranyl diphosphate synthase, gene crtE, UniProt P21684, EC 2.5.1.29
  isopentenyl diphosphate + (2E,6E)-farnesyl diphosphate = (2E,6E,10E)-geranylgeranyl diphosphate + diphosphate [RHEA:17653]
  Cofactors: Mg(2+)
